Pathway figure: New Insight into the Effects of Metformin on Diabetic Retinopathy, Aging and Cancer: Nonapoptotic Cell Death, Immunosuppression, and Effects beyond the AMPK Pathway
Paper: New Insight into the Effects of Metformin on Diabetic Retinopathy, Aging and Cancer: Nonapoptotic Cell Death, Immunosuppression, and Effects beyond the AMPK Pathway. Sheng-Kai Hsu, et al. Int J Mol Sci. 2021 Sep;22(17):9453. PMC8430477, F2
Possible Homo sapiens genes, matched automatically to the figure's text: VEGFA, VCAM1, SIRT1, ATF4, ATF6, KEAP1, BAX
Possible Mus musculus genes, matched automatically to the figure's text: Vegfa, Sirt1, Atf4, Atf6, Keap1, Bax, Bc1

Caption: Therapeutic effects against vascular abnormalities and the apoptosis of retinal cells.
